GPR3 activation by sphingosine-1-phosphate (Human)
GO-CAM causal activity model. Organism: Homo sapiens.
Gene products: GNAS, GPR3

Activities:
1. sphingosine-1-phosphate receptor activity, enabled by GPR3 [author statement supported by traceable reference: PMID 12220620]
   input: GNAS [PMID 38376112]
   occurs in: plasma membrane [PMID 7639700]
   part of: adenylate cyclase-activating G protein-coupled receptor signaling pathway [PMID 7639700]
   small-molecule activator (+): sphingosine 1-phosphate (located in extracellular region)
   directly positively regulates (+) step 2 (GNAS G protein activity) [author statement supported by traceable reference: PMID 7639700]

2. G protein activity, enabled by GNAS [direct assay: PMID 10200251]
   occurs in: cytoplasmic side of plasma membrane [PMID 12135370]
   part of: adenylate cyclase-activating G protein-coupled receptor signaling pathway [PMID 39884271]
Other statements:
- extracellular region